Reaction: H2O + 5-fluorodeoxyuridine monophosphate <-> Phosphate + 5-Fluorodeoxyuridine (SABIO-RK)

Homo sapiens: Phosphoric monoester hydrolases (EC 3.1.3), NT5C (Q8TCD5). Source: Cytosolic and mitochondrial deoxyribonucleotidases: activity with substrate analogs, inhibitors and implications for therapy (PMID 12907246).
  - 5-fluorodeoxyuridine monophosphate + H2O => Phosphate + 5-Fluorodeoxyuridine; rate law Michaelis-Menten; recombinant; pH 7.5; Vmax/Km(5-fluorodeoxyuridine monophosphate) 1.4 katal M^-1 g^-1, Vmax 0.002667 katal g^-1, Km(5-fluorodeoxyuridine monophosphate) 0.0019 M
Homo sapiens: Phosphoric monoester hydrolases (EC 3.1.3), NT5M (Q9NPB1). Source: Cytosolic and mitochondrial deoxyribonucleotidases: activity with substrate analogs, inhibitors and implications for therapy (PMID 12907246).
  - H2O + 5-fluorodeoxyuridine monophosphate => 5-Fluorodeoxyuridine + Phosphate; rate law Michaelis-Menten; recombinant; pH 7.5; Km(5-fluorodeoxyuridine monophosphate) 0.0001 M, Vmax 0.002333 katal g^-1, Vmax/Km(5-fluorodeoxyuridine monophosphate) 23.33 katal M^-1 g^-1
Mus musculus: Phosphoric monoester hydrolases (EC 3.1.3), Nt5c (Q9JM14). Source: Cytosolic and mitochondrial deoxyribonucleotidases: activity with substrate analogs, inhibitors and implications for therapy (PMID 12907246).
  - 5-fluorodeoxyuridine monophosphate + H2O => 5-Fluorodeoxyuridine + Phosphate; rate law Michaelis-Menten; recombinant; pH 7.5; Km(5-fluorodeoxyuridine monophosphate) 0.0029 M, Vmax/Km(5-fluorodeoxyuridine monophosphate) 1.15 katal M^-1 g^-1, Vmax 0.003333 katal g^-1